Sc4mol: innate immunity interactions
Curated in InnateDB. Organism: Mus musculus.

Mir342 interacts with Sc4mol (transcriptional regulation; Mir342 rna, Sc4mol rna). enzymatic study, epithelial cell, embryonic kidney cell line, PMID 26938778